MNXR207219: reaction in the MetaNetX namespace

Reaction: L-citrulline (MNXM1582139) [side 1] + L-isoleucine (MNXM728337) [side 2] = L-citrulline (MNXM1582139) [side 2] + L-isoleucine (MNXM728337) [side 1]
Mass and charge balanced. Transport between compartments.
Compounds:
- L-citrulline (MNXM1582139; vmhM:citr_L), C6H13N3O3, charge 0, SMILES NC(=O)NCCC[C@H]([NH3+])C(=O)[O-]
- L-isoleucine (MNXM728337; chebi:58045), C6H13NO2, charge 0, SMILES CC[C@H](C)[C@H]([NH3+])C(=O)[O-]

The same reaction in each source database:
- VMH r2071: L-isoleucine [cytosol] + L-citrulline [extracellular] => L-citrulline [cytosol] + L-isoleucine [extracellular]
